Ligand: [3H]DPCPX
Type: synthetic organic

Targets:
A1 receptor [ADORA1] (antagonist; pKd 8.4-9.2; human; PMID 9920910, 8300561, 9459566, 9827575, 9933143, 11705449)
A2B receptor [ADORA2B] (antagonist; pKd 7.4; human; PMID 15194002)